Type: protein
Organism: Homo sapiens

Targets:
- [this protein] up-regulates the activity of BCR-Dk (complex) by phosphorylation. PMID 32323266
- [this protein] up-regulates the activity of BCR-Dl (complex) by phosphorylation. PMID 32323266
- [this protein] up-regulates the activity of BCR-Mk (complex) by phosphorylation. PMID 32323266
- [this protein] up-regulates the activity of BCR-Ml (complex) by phosphorylation. PMID 32323266
- [this protein] up-regulates the activity of FCGR2A by phosphorylation at Tyr304, Tyr288. PMID 8756631
- [this protein] up-regulates the activity of FCGR2C by phosphorylation at Tyr294, Tyr310. PMID 8756631
- [this protein] up-regulates the activity of PLCG2 by phosphorylation. PMID 29545808
- [this protein] down-regulates the activity of CGAS by phosphorylation at Tyr215. PMID 30356214
- [this protein] down-regulates the activity of SOCS1 by phosphorylation at Tyr80. PMID 31101761

Regulator: BLK
Identifier: P51451
Protein name: Tyrosine-protein kinase Blk